Caption: Schematic illustration of pathways involved in K-RasG13D mutation. In the status of wild type, K-Ras activates both PI3K/Akt and RAS/ERK pathways and promote cancer cell growth while suppress stemness (orange lines). Upon mutation at K-RasG13D, it mainly acts on RAS/ERK pathway to promote cell proliferation and reduce stemness by regulating gene expressions in the nucleus (Red lines). Inhibiting the mutation by S7333 will suppress RAS/ERK pathway (blue lines). Under the activation of K-RasG13D mutation, the treatment of SCH772894 can more effectively suppress the RAS/ERK pathway thus cell proliferation and stemness in mutated but not wild type cells (blue lines). Differently, BEZ235 treatment can inhibit cell growth and stemness in both mutated and un-mutated cells via PI3K/Akt and bypassing RAS/ERK pathway. After blocking K-RasG13D mutation, the activating signal of RAS/ERK is reduced, the sensitivity to SCH772894 treatment in mutated cells decreases.
Paper: Inhibition of colon cancer K-RasG13D mutation reduces cancer cell proliferation but promotes stemness and inflammation via RAS/ERK pathway. Yan Qi, et al. Front Pharmacol. 2022;13:996053. PMC9650442, F8
Pathway figure: Inhibition of colon cancer K-RasG13D mutation reduces cancer cell proliferation but promotes stemness and inflammation via RAS/ERK pathway
